tRNA methylation by METTL6 and regulation by SARS1-binding (Human)
GO-CAM causal activity model. Organism: Homo sapiens.
Gene products: METTL6, SARS1

Activities:
1. molecular adaptor activity, enabled by SARS1 [PMID 34268557]
   input: METTL6 [PMID 34268557]
   part of: tRNA modification [PMID 34268557]
   is causally upstream of, positive effect (+) step 2 (METTL6 tRNA (cytidine-N3)-methyltransferase activity) [PMID 34268557]
2. tRNA (cytidine-N3)-methyltransferase activity, enabled by METTL6 [PMID 34268557]
   input: tRNA(Ser) [PMID 34268557]
   part of: tRNA modification [PMID 34268557]